methionine sulfoxide
Homo sapiens, Comparative Toxicogenomics Database, MeSH C013111

Interactions in context:
- APP protein mutant form results in decreased abundance of methionine sulfoxide (PMID 39172838)
- PF-06840003 inhibits the reaction [APP protein mutant form results in decreased abundance of methionine sulfoxide] (PMID 39172838)

Effects on cell and tissue processes:
- [epigallocatechin gallate affects regulation of cellular metabolic process] which results in decreased abundance of methionine sulfoxide, in HT29 Cells (PMID 32512070)
